Nicotine (part 5 of 6)
Homo sapiens, Comparative Toxicogenomics Database, MeSH D009538

- [Nicotine results in increased expression of CDKN1A protein] which results in decreased cell cycle, in Mouth, Cells, Cultured (PMID 16011614)
- 2-oxothiazolidine-4-carboxylic acid inhibits the reaction [Nicotine results in increased cell death], in Periodontal Ligament, Fibroblasts, Cells, Cultured (PMID 12200972)
- Buthionine Sulfoximine promotes the reaction [Nicotine results in increased cell death], in Periodontal Ligament, Fibroblasts, Cells, Cultured (PMID 12200972)
- Nicotine inhibits the reaction [Cisplatin results in increased cell death], in Cell Line, Tumor (PMID 11592233)
- Nicotine results in decreased cell death, in Lung, Cell Line, Tumor (PMID 17525161)
- Nicotine results in decreased cell death, in Cell Line, Tumor (PMID 11592233)
- Nicotine results in increased cell death, in Periodontal Ligament, Fibroblasts, Cells, Cultured (PMID 12200972)
- Nicotine results in increased cell death, in Spermatozoa (PMID 15458549)
- PRKCZ protein affects the reaction [Nicotine results in decreased cell death], in Lung, Cell Line, Tumor (PMID 17525161)
- Nicotine results in decreased cell differentiation, in Gingiva, Keratinocytes, Cell Line, Transformed (PMID 16011614)
- Nicotine results in decreased cell differentiation, in Skin, Keratinocytes, Cells, Cultured (PMID 16011614)
- Nicotine results in increased cell differentiation, in Bone Marrow, Cells, Cultured (PMID 18260147)
- Nicotine results in increased cell growth, in A549 Cells (PMID 25698245)
- nuciferine inhibits the reaction [Nicotine results in increased cell growth], in A549 Cells (PMID 25698245)
- 3-iodotyrosine inhibits the reaction [Nicotine results in increased cell population proliferation], in HT29 Cells (PMID 17498763)
- 4-(5-(4-chlorophenyl)-3-(trifluoromethyl)-1H-pyrazol-1-yl)benzenesulfonamide inhibits the reaction [Nicotine results in increased cell population proliferation], in Stomach, Cell Line, Tumor (PMID 18805435)
- [4-(N-methyl-N-nitrosamino)-1-(3-pyridyl)-1-butanone results in increased activity of PTGS2 protein] inhibits the reaction [Nicotine results in increased cell population proliferation], in Stomach, Cell Line, Tumor (PMID 18805435)
- [Aconitine analog binds to and results in decreased activity of CHRNA7 protein] inhibits the reaction [Nicotine results in increased cell population proliferation], in Lung, Cell Line, Tumor (PMID 16862215)
- [Aconitine analog binds to and results in decreased activity of CHRNA7 protein] inhibits the reaction [Nicotine results in increased cell population proliferation], in Lung, Microvessels, Endothelial Cells, Cells, Cultured (PMID 16862215)
- [Aconitine analog binds to and results in decreased activity of CHRNA7 protein] inhibits the reaction [Nicotine results in increased cell population proliferation], in Bronchi, Epithelial Cells, Cells, Cultured (PMID 16862215)
- AG 1879 inhibits the reaction [Nicotine results in increased cell population proliferation], in Colon, Cell Line, Tumor (PMID 14569062)
- ARRB1 protein affects the reaction [Nicotine results in increased cell population proliferation], in Lung, Cell Line, Tumor (PMID 16862215)
- [Atenolol binds to and results in decreased activity of ADRB1 protein] inhibits the reaction [Nicotine results in increased cell population proliferation], in HT29 Cells (PMID 17498763)
- BDNF protein affects the reaction [Nicotine results in increased cell population proliferation], in Cell Line, Tumor (PMID 16790237)
- [Bungarotoxins binds to and results in decreased activity of CHRNA7 protein] inhibits the reaction [Nicotine results in increased cell population proliferation], in Lung, Cell Line, Tumor (PMID 16862215, 19139119)
- [Bungarotoxins binds to and results in decreased activity of CHRNA7 protein] inhibits the reaction [Nicotine results in increased cell population proliferation], in Lung, Microvessels, Endothelial Cells, Cells, Cultured (PMID 16862215)
- [Bungarotoxins binds to and results in decreased activity of CHRNA7 protein] inhibits the reaction [Nicotine results in increased cell population proliferation], in Bronchi, Epithelial Cells, Cells, Cultured (PMID 16862215)
- Bungarotoxins inhibits the reaction [Nicotine inhibits the reaction [Camptothecin results in decreased cell population proliferation]], in Caco-2 Cells (PMID 24095863)
- Bungarotoxins inhibits the reaction [Nicotine inhibits the reaction [Camptothecin results in decreased cell population proliferation]], in Colon, Cell Line (PMID 24095863)
- Bungarotoxins inhibits the reaction [Nicotine inhibits the reaction [Fluorouracil results in decreased cell population proliferation]], in Caco-2 Cells (PMID 24095863)
- Bungarotoxins inhibits the reaction [Nicotine inhibits the reaction [Fluorouracil results in decreased cell population proliferation]], in Colon, Cell Line (PMID 24095863)
- CHRNA5 mutant form inhibits the reaction [Nicotine results in increased cell population proliferation], in Lung, Epithelial Cells, Cell Line, Tumor (PMID 24793809)
- CHRNA5 protein affects the reaction [N-(1,2,3,5,6,7-hexahydro-S-indacen-4-ylcarbamoyl)-4-(2-hydroxy-2-propanyl)-2-furansulfonamide analog inhibits the reaction [Nicotine results in increased cell population proliferation]], in A549 Cells (PMID 35131329)
- CHRNA5 protein affects the reaction [Nicotine results in increased cell population proliferation], in A549 Cells (PMID 35131329)
- CHRNA7 protein affects the reaction [Nicotine results in increased cell population proliferation], in Lung, Cell Line, Tumor (PMID 16862215)
- CHRNA7 protein affects the reaction [Nicotine results in increased cell population proliferation], in HT29 Cells (PMID 17498763)
- CHRNA7 protein affects the reaction [[RB1 protein binds to RAF1 protein] affects the reaction [Nicotine results in increased cell population proliferation]], in Lung, Cell Line, Tumor (PMID 16862215)
- CHRNA7 protein affects the reaction [[RB1 protein binds to RAF1 protein] affects the reaction [Nicotine results in increased cell population proliferation]], in Aorta, Epithelial Cells, Cells, Cultured (PMID 16862215)
- Curcumin inhibits the reaction [Nicotine results in increased cell population proliferation], in Lung, Epithelial Cells, Cell Line, Tumor (PMID 20727180)
- CXCL8 protein affects the reaction [Nicotine results in increased cell population proliferation], in Stomach, Cell Line, Tumor (PMID 34890707)
- [Dihydro-beta-Erythroidine binds to and results in decreased activity of CHRNA4 protein] inhibits the reaction [Nicotine results in increased cell population proliferation], in Lung, Cell Line, Tumor (PMID 19139119)
- Dinoprostone affects the reaction [Nicotine results in increased cell population proliferation], in Stomach, Cell Line, Tumor (PMID 18805435)
- EGFR protein affects the reaction [Nicotine results in increased cell population proliferation], in Lung, Cell Line, Tumor (PMID 16862215)
- EIF4E protein affects the reaction [Nicotine results in increased cell population proliferation], in Cervix Uteri, Epithelial Cells, Cell Line, Transformed (PMID 30836163)
- [Ethanol co-treated with Nicotine] results in decreased cell population proliferation, in Placenta, Trophoblasts, Cell Line, Tumor (PMID 24201001)
- Hexamethonium inhibits the reaction [Nicotine results in increased cell population proliferation], in Lung, Cell Line, Tumor (PMID 16862215, 2573356)
- Hexamethonium inhibits the reaction [Nicotine results in increased cell population proliferation], in Lung, Microvessels, Endothelial Cells, Cells, Cultured (PMID 16862215)
- Hexamethonium inhibits the reaction [Nicotine results in increased cell population proliferation], in Bronchi, Epithelial Cells, Cells, Cultured (PMID 16862215)
- Hexamethonium inhibits the reaction [Nicotine results in increased cell population proliferation], in Urinary Bladder, Epithelial Cells, Cell Line, Tumor (PMID 18448488)
- [ICI 118551 binds to and results in decreased activity of ADRB2 protein] inhibits the reaction [Nicotine results in increased cell population proliferation], in HT29 Cells (PMID 17498763)
- Lobeline inhibits the reaction [Nicotine results in increased cell population proliferation], in Urinary Bladder, Epithelial Cells, Cell Line, Tumor (PMID 18448488)
- MAPK1 protein affects the reaction [Nicotine results in increased cell population proliferation], in Urinary Bladder, Epithelial Cells, Cell Line, Tumor (PMID 18448488)
- MAPK3 protein affects the reaction [Nicotine results in increased cell population proliferation], in Urinary Bladder, Epithelial Cells, Cell Line, Tumor (PMID 18448488)
- Mecamylamine inhibits the reaction [Nicotine results in increased cell population proliferation], in Lung, Cell Line, Tumor (PMID 8221698)
- Mecamylamine inhibits the reaction [Nicotine results in increased cell population proliferation], in Cell Line, Tumor (PMID 16790237)
- [methyllycaconitine binds to and results in decreased activity of CHRNA7 protein] inhibits the reaction [Nicotine results in increased cell population proliferation], in HT29 Cells (PMID 17498763)
- methyllycaconitine inhibits the reaction [Nicotine results in increased cell population proliferation], in Cell Line, Tumor (PMID 16790237)
- methyllycaconitine inhibits the reaction [Nicotine results in increased cell population proliferation], in Urinary Bladder, Epithelial Cells, Cell Line, Tumor (PMID 18448488)
- MK-886 inhibits the reaction [Nicotine results in increased cell population proliferation], in Colon, Cell Line, Tumor (PMID 14569062)
- N-(1,2,3,5,6,7-hexahydro-S-indacen-4-ylcarbamoyl)-4-(2-hydroxy-2-propanyl)-2-furansulfonamide analog affects the reaction [CHRNA5 protein affects the reaction [Nicotine results in increased cell population proliferation]], in A549 Cells (PMID 35131329)
- N-(1,2,3,5,6,7-hexahydro-S-indacen-4-ylcarbamoyl)-4-(2-hydroxy-2-propanyl)-2-furansulfonamide analog inhibits the reaction [Nicotine results in increased cell population proliferation], in A549 Cells (PMID 35131329)
- Nicotine affects cell population proliferation, in T-Lymphocytes (PMID 17984142)
- Nicotine inhibits the reaction [Camptothecin results in decreased cell population proliferation], in Caco-2 Cells (PMID 24095863)
- Nicotine inhibits the reaction [Camptothecin results in decreased cell population proliferation], in Colon, Cell Line (PMID 24095863)
- Nicotine inhibits the reaction [Fluorouracil results in decreased cell population proliferation], in Caco-2 Cells (PMID 24095863)
- Nicotine inhibits the reaction [Fluorouracil results in decreased cell population proliferation], in Colon, Cell Line (PMID 24095863)
- Nicotine inhibits the reaction [IL2 protein results in increased cell population proliferation], in T-Lymphocytes (PMID 15231866)
- Nicotine results in decreased cell population proliferation, in T-Lymphocytes (PMID 15231866)
- Nicotine results in decreased cell population proliferation, in Gingiva, Keratinocytes, Cell Line, Transformed (PMID 16011614)
- Nicotine results in decreased cell population proliferation, in Skin, Keratinocytes, Cells, Cultured (PMID 16011614)
- Nicotine results in decreased cell population proliferation, in Mouth, Cells, Cultured (PMID 16011614)
- Nicotine results in decreased cell population proliferation, in Periodontal Ligament, Fibroblasts, Cells, Cultured (PMID 12200972)
- Nicotine results in decreased cell population proliferation, in Bone and Bones, Cell Line, Tumor (PMID 19436947)
- Nicotine results in decreased cell population proliferation, in Bone and Bones, Osteoblasts, Cell Line, Tumor (PMID 19927714)
- Nicotine results in decreased cell population proliferation, in Placenta, Trophoblasts, Cell Line, Tumor (PMID 24201001)
- Nicotine results in increased cell population proliferation, in Bronchi, Epithelial Cells, Cells, Cultured (PMID 12511591, 16862215)
- Nicotine results in increased cell population proliferation, in Lung, Cell Line, Tumor (PMID 16598845, 16862215, 17459420)
- Nicotine results in increased cell population proliferation, in Colon, Cell Line, Tumor (PMID 14569062)
- Nicotine results in increased cell population proliferation, in Cell Line, Tumor (PMID 16790237)
- Nicotine results in increased cell population proliferation, in Aorta, Endothelial Cells, Cells, Cultured (PMID 16862215)
- Nicotine results in increased cell population proliferation, in Lung, Microvessels, Endothelial Cells, Cells, Cultured (PMID 16862215)
- Nicotine results in increased cell population proliferation, in HT29 Cells (PMID 17498763)
- Nicotine results in increased cell population proliferation, in Bone Marrow, Cells, Cultured (PMID 18260147)
- Nicotine results in increased cell population proliferation, in Urinary Bladder, Epithelial Cells, Cell Line, Tumor (PMID 18448488)
- Nicotine results in increased cell population proliferation, in Human Umbilical Vein Endothelial Cells, Cells, Cultured (PMID 18571475)
- Nicotine results in increased cell population proliferation, in Stomach, Cell Line, Tumor (PMID 18805435, 20061081, 34890707)
- Nicotine results in increased cell population proliferation, in Mammary Glands, Human, Epithelial Cells, Cell Line, Tumor (PMID 18844224)
- Nicotine results in increased cell population proliferation, in Pancreas, Cell Line, Tumor (PMID 18844224)
- Nicotine results in increased cell population proliferation, in Bone and Bones, Cell Line, Tumor (PMID 19436947)
- Nicotine results in increased cell population proliferation, in Lung, Epithelial Cells, Cell Line, Tumor (PMID 20727180, 24793809)
- Nicotine results in increased cell population proliferation, in Lung, Microvessels, Endothelial Cells, Tumor Cells, Cultured (PMID 22198237)
- Nicotine results in increased cell population proliferation, in Cervix Uteri, Epithelial Cells, Cell Line, Transformed (PMID 30836163)
- Nicotine results in increased cell population proliferation, in A549 Cells (PMID 35131329)
- [Nicotine results in increased expression of ALOX5 protein] which results in increased cell population proliferation, in Stomach, Cell Line, Tumor (PMID 20061081)
- Pentolinium Tartrate inhibits the reaction [Nicotine results in increased cell population proliferation], in Lung, Cell Line, Tumor (PMID 2573356)
- Propranolol inhibits the reaction [Nicotine results in increased cell population proliferation], in Stomach, Cell Line, Tumor (PMID 18805435)
- PTGS2 protein affects the reaction [Nicotine results in increased cell population proliferation], in Stomach, Cell Line, Tumor (PMID 18805435)
- [RB1 protein binds to RAF1 protein] affects the reaction [Nicotine results in increased cell population proliferation], in Lung, Cell Line, Tumor (PMID 16862215)
- [RB1 protein binds to RAF1 protein] affects the reaction [Nicotine results in increased cell population proliferation], in Aorta, Epithelial Cells, Cells, Cultured (PMID 16862215)
- [RTKI cpd co-treated with AG 1879] inhibits the reaction [Nicotine results in increased cell population proliferation], in Colon, Cell Line, Tumor (PMID 14569062)
- RTKI cpd inhibits the reaction [Nicotine results in increased cell population proliferation], in Colon, Cell Line, Tumor (PMID 14569062)
- STAT3 protein affects the reaction [Nicotine results in increased cell population proliferation], in Urinary Bladder, Epithelial Cells, Cell Line, Tumor (PMID 18448488)
- staurosporine aglycone inhibits the reaction [Nicotine results in increased cell population proliferation], in Cell Line, Tumor (PMID 16790237)
- Staurosporine inhibits the reaction [Nicotine results in increased cell population proliferation], in Urinary Bladder, Epithelial Cells, Cell Line, Tumor (PMID 18448488)
- [TC 2559 co-treated with Nicotine] results in increased cell population proliferation, in Lung, Cell Line, Tumor (PMID 19139119)
- TP53 protein affects the reaction [Nicotine results in increased cell population proliferation], in Lung, Epithelial Cells, Cell Line, Tumor (PMID 20727180)
- triethyl-(beta-4-stilbenoxyethyl)ammonium inhibits the reaction [Nicotine results in increased cell population proliferation], in Lung, Microvessels, Endothelial Cells, Tumor Cells, Cultured (PMID 22198237)
- Tubocurarine inhibits the reaction [Nicotine results in increased cell population proliferation], in Bone and Bones, Cell Line, Tumor (PMID 19436947)
- [U 0126 co-treated with alpha-cyano-(3,4-dihydroxy)-N-benzylcinnamide] inhibits the reaction [Nicotine results in increased cell population proliferation], in Urinary Bladder, Epithelial Cells, Cell Line, Tumor (PMID 18448488)
- U 0126 inhibits the reaction [Nicotine results in increased cell population proliferation], in Stomach, Cell Line, Tumor (PMID 20061081)
- 1-(5-chloro-2,4-dimethoxyphenyl)-3-(5-methylisoxazol-3-yl)urea promotes the reaction [Nicotine affects cellular calcium ion homeostasis], in Neurons, Cell Line, Tumor (PMID 33778899)
- acetamiprid inhibits the reaction [Nicotine affects cellular calcium ion homeostasis], in Mesencephalon, Cell Line (PMID 33778899)
- clothianidin inhibits the reaction [Nicotine affects cellular calcium ion homeostasis], in Mesencephalon, Cell Line (PMID 33778899)
- imidacloprid inhibits the reaction [Nicotine affects cellular calcium ion homeostasis], in Mesencephalon, Cell Line (PMID 33778899)
- Mecamylamine inhibits the reaction [Nicotine affects cellular calcium ion homeostasis], in Mesencephalon, Cell Line (PMID 33778899)
- Mecamylamine inhibits the reaction [Nicotine affects cellular calcium ion homeostasis], in Neurons, Cell Line, Tumor (PMID 33778899)
- methyllycaconitine inhibits the reaction [Nicotine affects cellular calcium ion homeostasis], in Mesencephalon, Cell Line (PMID 33778899)
- Nicotine affects cellular calcium ion homeostasis, in Mesencephalon, Cell Line (PMID 33778899)
- Nicotine affects cellular calcium ion homeostasis, in Neurons, Cell Line, Tumor (PMID 33778899)
- thiacloprid inhibits the reaction [Nicotine affects cellular calcium ion homeostasis], in Mesencephalon, Cell Line (PMID 33778899)
- thiacloprid inhibits the reaction [Nicotine affects cellular calcium ion homeostasis], in Neurons, Cell Line, Tumor (PMID 33778899)
- triethyl-(beta-4-stilbenoxyethyl)ammonium inhibits the reaction [Nicotine affects cellular calcium ion homeostasis], in Mesencephalon, Cell Line (PMID 33778899)
- Tubocurarine inhibits the reaction [Nicotine affects cellular calcium ion homeostasis], in Mesencephalon, Cell Line (PMID 33778899)
- 2-(4-morpholinyl)-8-phenyl-4H-1-benzopyran-4-one inhibits the reaction [Nicotine results in increased cellular metabolic process], in Hep G2 Cells (PMID 34171359)
- CTNNB1 protein affects the reaction [Nicotine results in increased cellular metabolic process], in A549 Cells (PMID 25698245)
- CTNNB1 protein affects the reaction [Nicotine results in increased cellular metabolic process], in Lung, Cell Line, Tumor (PMID 25698245)
- CYP1A1 protein affects the reaction [Nicotine results in increased cellular metabolic process], in Hep G2 Cells (PMID 34171359)
- [Lipopolysaccharides co-treated with Adenosine Triphosphate] promotes the reaction [Nicotine results in increased cellular metabolic process], in Lung, Cell Line, Tumor (PMID 35131329)
- [Lipopolysaccharides co-treated with Adenosine Triphosphate] promotes the reaction [Nicotine results in increased cellular metabolic process], in A549 Cells (PMID 35131329)
- Nicotine promotes the reaction [[Lipopolysaccharides co-treated with Adenosine Triphosphate] results in increased cellular metabolic process], in A549 Cells (PMID 35131329)
- Nicotine promotes the reaction [[Lipopolysaccharides co-treated with Adenosine Triphosphate] results in increased cellular metabolic process], in Lung, Cell Line, Tumor (PMID 35131329)
- Nicotine results in increased cellular metabolic process, in Hep G2 Cells (PMID 34171359)
- Nicotine results in increased cellular metabolic process, in A549 Cells (PMID 25698245, 35131329)
- Nicotine results in increased cellular metabolic process, in Lung, Cell Line, Tumor (PMID 25698245, 35131329)
- Nicotine results in increased cellular metabolic process, in Stomach, Cell Line, Tumor (PMID 34890707)
- nuciferine inhibits the reaction [Nicotine results in increased cellular metabolic process], in A549 Cells (PMID 25698245)
- Nicotine inhibits the reaction [4-(N-methyl-N-nitrosamino)-1-(3-pyridyl)-1-butanone results in increased cellular response to DNA damage stimulus], in Liver, Cell Line (PMID 25075717)
- Nicotine results in increased cellular response to DNA damage stimulus, in Nose, Cells, Cultured (PMID 24983901)
- Nicotine results in increased cellular response to toxic substance, in Mammary Glands, Human, Epithelial Cells, Cell Line, Transformed (PMID 30259641)
- [Nicotine results in increased cellular response to toxic substance] which results in increased susceptibility to 4-(N-methyl-N-nitrosamino)-1-(3-pyridyl)-1-butanone, in Mammary Glands, Human, Epithelial Cells, Cell Line, Transformed (PMID 30259641)
- [Glycerol co-treated with Nicotine co-treated with Citric Acid] results in decreased chloride transport, in Lung, Epithelial Cells (PMID 30576219)
- Nicotine results in decreased chondrocyte differentiation, in Mesenchymal Stem Cells (PMID 39098741)
- [Nicotine results in decreased chondrocyte differentiation] which results in decreased proteoglycan biosynthetic process, in Mesenchymal Stem Cells (PMID 39098741)
- NLRP3 protein affects the reaction [Nicotine results in decreased chondrocyte differentiation], in Mesenchymal Stem Cells (PMID 39098741)
- NLRP3 protein affects the reaction [[Nicotine results in decreased chondrocyte differentiation] which results in decreased proteoglycan biosynthetic process], in Mesenchymal Stem Cells (PMID 39098741)
- Nicotine affects cognition, in Brain (PMID 33964643)
- Nicotine results in increased endothelial tube morphogenesis, in Human Umbilical Vein Endothelial Cells (PMID 26536586)
- Nicotine results in decreased estrogen biosynthetic process, in Ovary, Granulosa Cells, Cell Line, Tumor (PMID 30959089)
- [Nicotine results in decreased estrogen biosynthetic process] which results in decreased abundance of Estradiol, in Ovary, Granulosa Cells, Cell Line, Tumor (PMID 30959089)
- Vecuronium Bromide inhibits the reaction [[Nicotine results in decreased estrogen biosynthetic process] which results in decreased abundance of Estradiol], in Ovary, Granulosa Cells, Cell Line, Tumor (PMID 30959089)
- Nicotine results in decreased glomerular filtration, in Kidney Glomerulus (PMID 9568854)
- [Nicotine co-treated with Ethanol] results in increased glutathione transferase activity, in Placenta (PMID 32113805)
- Nicotine results in decreased histone H3-K14 acetylation, in Adrenal Glands, Cell Line, Tumor (PMID 24709674)
- Nicotine results in decreased histone H3-K27 acetylation, in Ovary, Granulosa Cells, Cell Line, Tumor (PMID 30959089)
- Vecuronium Bromide inhibits the reaction [Nicotine results in decreased histone H3-K27 acetylation], in Ovary, Granulosa Cells, Cell Line, Tumor (PMID 30959089)
- Nicotine results in decreased histone H3-K9 acetylation, in Adrenal Glands, Cell Line, Tumor (PMID 24709674)
- Nicotine results in decreased histone H3-K9 acetylation, in Ovary, Granulosa Cells, Cell Line, Tumor (PMID 30959089)
- Vecuronium Bromide inhibits the reaction [Nicotine results in decreased histone H3-K9 acetylation], in Ovary, Granulosa Cells, Cell Line, Tumor (PMID 30959089)
- [nickel chloride co-treated with Nicotine] results in increased interferon-mediated signaling pathway, in Lung, Bronchi, Epithelial Cells, Cell Line (PMID 37951547)
- Nicotine affects leukocyte chemotaxis, in Granulocytes (PMID 6095910)
- Mecamylamine inhibits the reaction [Nicotine results in increased lipid catabolic process], in Adipose Tissue (PMID 11477508)
- Nicotine results in increased lipid catabolic process, in Adipose Tissue (PMID 11477508)
- Propranolol inhibits the reaction [Nicotine results in increased lipid catabolic process], in Adipose Tissue (PMID 11477508)
- Calcium deficiency inhibits the reaction [Nicotine results in increased MAPK cascade], in Lung, Cell Line, Tumor (PMID 9371707)
- Curcumin inhibits the reaction [Nicotine results in increased MAPK cascade], in Lung, Epithelial Cells, Cell Line, Tumor (PMID 20727180)
- Genistein inhibits the reaction [Nicotine results in increased MAPK cascade], in Lung, Cell Line, Tumor (PMID 9371707)
- Mecamylamine inhibits the reaction [Nicotine results in increased MAPK cascade], in Lung, Cell Line, Tumor (PMID 9371707)
- Nicotine affects MAPK cascade, in Lung, Cell Line, Tumor (PMID 18676776)
- Nicotine affects MAPK cascade, in Stomach, Cell Line, Tumor (PMID 20061081)
- Nicotine results in decreased MAPK cascade, in Cell Line, Tumor (PMID 17135361)
- Nicotine results in increased MAPK cascade, in Nose, Epithelial Cells, Tumor Cells, Cultured (PMID 20338106)
- Nicotine results in increased MAPK cascade, in Lung, Cell Line, Tumor (PMID 19903766, 9371707)
- Nicotine results in increased MAPK cascade, in Urinary Bladder, Epithelial Cells, Cell Line, Tumor (PMID 18448488)
- Nicotine results in increased MAPK cascade, in Lung, Epithelial Cells, Cell Line, Tumor (PMID 20727180)
- Pertussis Toxin inhibits the reaction [Nicotine results in increased MAPK cascade], in Lung, Cell Line, Tumor (PMID 9371707)
- Nicotine results in increased membrane lipid catabolic process, in Spermatozoa (PMID 15458549)
- [Aerosols co-treated with Nicotine] affects membrane raft organization, in A549 Cells, Membrane Microdomains (PMID 33469865)
- [[Aerosols co-treated with Nicotine] affects membrane raft organization] which results in increased abundance of Lysophosphatidylcholines, in A549 Cells, Membrane Microdomains (PMID 33469865)
- Nicotine affects the reaction [Aerosols affects membrane raft organization], in A549 Cells, Membrane Microdomains (PMID 33469865)
- Nicotine affects the reaction [[Aerosols affects membrane raft organization] which results in decreased abundance of Triglycerides], in A549 Cells, Membrane Microdomains (PMID 33469865)
- Nicotine affects the reaction [[Aerosols affects membrane raft organization] which results in increased abundance of Phosphatidylserines], in A549 Cells, Membrane Microdomains (PMID 33469865)
- Nicotine inhibits the reaction [Aerosols affects membrane raft organization], in A549 Cells, Membrane Microdomains (PMID 33469865)
- Nicotine inhibits the reaction [[Aerosols affects membrane raft organization] which results in decreased abundance of Cholesterol Esters], in A549 Cells, Membrane Microdomains (PMID 33469865)
- Nicotine inhibits the reaction [[Aerosols affects membrane raft organization] which results in decreased abundance of Diglycerides], in A549 Cells, Membrane Microdomains (PMID 33469865)
- Nicotine inhibits the reaction [[Aerosols affects membrane raft organization] which results in decreased abundance of Lysophosphatidylcholines], in A549 Cells, Membrane Microdomains (PMID 33469865)
- Nicotine inhibits the reaction [[Aerosols affects membrane raft organization] which results in decreased abundance of Phosphatidylcholines], in A549 Cells, Membrane Microdomains (PMID 33469865)
- Nicotine inhibits the reaction [[Aerosols affects membrane raft organization] which results in decreased abundance of Phosphatidylglycerols], in A549 Cells, Membrane Microdomains (PMID 33469865)
- Nicotine inhibits the reaction [[Aerosols affects membrane raft organization] which results in decreased abundance of Phosphatidylserines], in A549 Cells, Membrane Microdomains (PMID 33469865)
- Nicotine inhibits the reaction [[Aerosols affects membrane raft organization] which results in decreased abundance of Triglycerides], in A549 Cells, Membrane Microdomains (PMID 33469865)
- Nicotine promotes the reaction [Aerosols affects membrane raft organization], in A549 Cells, Membrane Microdomains (PMID 33469865)
- Nicotine promotes the reaction [[Aerosols affects membrane raft organization] which results in decreased abundance of Sphingomyelins], in A549 Cells, Membrane Microdomains (PMID 33469865)
